Reaction: benzaldehyde:NADP+ oxidoreductase
KEGG reaction R01420

[Equation]
Benzaldehyde + NADP+ + H2O <=> Benzoate + NADPH + H+

[Compounds]
H2O (C00001, H2O)
NADPH (C00005, C21H30N7O17P3)
NADP+ (C00006, C21H29N7O17P3)
H+ (C00080, H)
Benzoate (C00180, C7H6O2)
Benzaldehyde (C00261, C7H6O)

[Substrate-product pairs]
NADPH / NADP+ (RC00001)
Benzoate / Benzaldehyde (RC00075)

[Pathways]
Toluene degradation (map00623)
Aminobenzoate degradation (map00627)
Metabolic pathways (map01100)
Microbial metabolism in diverse environments (map01120)

[Enzymes]
benzaldehyde dehydrogenase (NADP+) (EC 1.2.1.7)

[Cross-references]
RHEA: 21663
